Curated chemical-gene interactions, Comparative Toxicogenomics Database
Organism: organism not stated

Interactions in context:
- the compound binds to and results in increased activity of OPRK1 protein (PMID 8968362)

Compound: fedotozine (MeSH C067749)
